Signaling by Apelin
Organism: Homo sapiens
Source: CellPhoneDB v5

Ligand -> receptor pairs (+ joins subunits):
- APELA -> APLNR (ligand-receptor)
- APLN -> APLNR (ligand-receptor)

Ligand-side genes: APELA (Apelin receptor early endogenous ligand); APLN (Apelin)
Receptor genes: APLNR (Apelin receptor)